WASF1 (WAS protein family, member 1)
Signalling relations curated in SPIKE. Organism: Homo sapiens.

- Member of: WAS/F (family)
- Interacts with: ABL1 [PMID 10970852]; CYFIP2 [PMID 12181570]; NCKAP1 [PMID 12181570]; PRKAR2A (Y2H) [PMID 10970852]; FYN (IP) [PMID 16713569]; BAIAP2 (IP) [PMID 16713569]; BRK1 [PMID 12181570]